8-Hydroxy-2-(di-n-propylamino)tetralin
Cavia porcellus, Comparative Toxicogenomics Database, MeSH D017371

Effects on cell and tissue processes:
- 8-Hydroxy-2-(di-n-propylamino)tetralin inhibits the reaction [Methacholine Chloride results in increased positive regulation of colon smooth muscle contraction], in Colon (PMID 7556392)
